Paradigm describing how differences in MAPK signaling lead to inter-individual variability in phBEC ozone-mediated IL-8 induction
ERK1/2 and p38 regulate inter-individual variability in ozone-mediated IL-8 gene expression in primary human bronchial epithelial cells. Emma C. Bowers, et al. Sci Rep. 2018;8:9398. PMC6010411, Figure 7

Paradigm describing how differences in MAPK signaling lead to inter-individual variability in phBEC ozone-mediated IL-8 induction. Previous studies have suggested that ozone exposure leads to the activation of the MAP Kinases ERK1/2 and p38 by various mechanisms including the activation of the EGFR receptor. The activation of both kinases is important for full ozone-mediated IL-8 induction, yet the magnitude of ozone-induced IL-8 expression is only correlated with the level of ERK1/2 activation. Based on these observations, we propose a ‘dimmer switch’ model describing how p38 and ERK1/2 act in concert to regulate IL-8 expression. A basal level of p38 activation is required to achieve full IL-8 expression (acting as an ‘on/off’ switch), while the level of ERK1/2 pathway activation modulates the magnitude of expression (the ‘dimmer’). These kinases both activate effector proteins and kinases such as RSK and MK2, in addition to other transcription factors and stress-associated proteins. These ultimately converge on the IL-8 promoter and regulate gene transcription.
